Poly-(R)-3-hydroxybutanoate biosynthesis in Chromobacterium violaceum (strain ATCC 12472 / DSM 30191 / JCM 1249 / CCUG 213 / NBRC 12614 / NCIMB 9131 / NCTC 9757 / MK)

Class: Biopolymer metabolism

Member: Poly(3-hydroxyalkanoate) polymerase, gene phaC (CV_2789), UniProt Q9ZHI2, EC 2.3.1.-
  Location: Cytoplasm
  Function: Involved in the production of polyhydroxyalkonic acids (PHAs), composed primarily of 3-hydroxybutyric acid (3HB) and 3-hydroxyvaleric acid (3HV).
